Reaction: H2O + Geranyl diphosphate <-> Diphosphate + Geraniol (SABIO-RK)
Pathways: Biosynthesis of secondary metabolites; Metabolic pathways; Monoterpenoid biosynthesis
KEGG Reaction: R08396
MetaNetX Reaction: MNXR111941
Rhea Reaction: 32680
MetaCyc Reaction: RXN-17103

Ocimum basilicum: geranyl diphosphate diphosphatase (EC 3.1.7.11), GES (Q6USK1). Source: Characterization of geraniol synthase from the peltate glands of sweet basil (PMID 14657409).
  - H2O + Geranyl diphosphate => Geraniol + Diphosphate; tissue peltate gland; cofactor Mn2+; rate law Michaelis-Menten; pH 8, 32 °C; concentration(Mn2+) 0.0005 M, kcat 0.8 s^-1, Km(Geranyl diphosphate) 2.1e-05 M, concentration(Geranyl diphosphate) 5e-07 to 0.000108 M
  - Geranyl diphosphate + H2O => Diphosphate + Geraniol; tissue peltate gland; cofactor Mn2+; rate law Michaelis-Menten; pH 8, 32 °C; concentration(Geranyl diphosphate) 2.5e-08 M, concentration(Mn2+) 4e-06 to 0.001 M, Km(Mn2+) 5.1e-05 M
  - H2O + Geranyl diphosphate => Diphosphate + Geraniol; tissue peltate gland; cofactor Mn2+
  - Geranyl diphosphate + H2O => Diphosphate + Geraniol; tissue peltate gland; cofactor Mn2+